MNXR118933: reaction in the MetaNetX namespace

Reaction: 2 NADH (MNXM10) + 2 acetyl-CoA (MNXM1104266) + 5-cis, 7-trans-tetradecadienoyl-CoA (MNXM147849) + 2 H(+) (MNXM1) + 2 H2O2 (MNXM732620) = (9Z,11E)-octadecadienoyl-CoA (MNXM146467) + 2 CoA (MNXM727276) + 2 O2 (MNXM735438) + 2 NAD(+) (MNXM8) + 2 H2O (WATER)
Mass and charge balanced.

The same reaction in each source database:
- MetaCyc RXN-14795: 9-cis, 11-trans-octadecadienoyl-CoA + 2 coenzyme A + 2 NAD+ + 2 dioxygen + 2 H2O => 5-cis, 7-trans-tetradecadienoyl-CoA + 2 acetyl-CoA + 2 NADH + 2 hydrogen peroxide + 2 H+
- ModelSEED rxn41168: 2 H2O + 2 NAD + 2 O2 + 2 CoA + 9-cis, 11-trans-octadecadienoyl-CoA = 2 NADH + 2 Acetyl-CoA + 2 H2O2 + 2 H+ + 5-cis, 7-trans-tetradecadienoyl-CoA
